A model for jasmonic acid (JA) biosynthesis, metabolism and signaling pathways
Novel Crosstalks between Circadian Clock and Jasmonic Acid Pathway Finely Coordinate the Tradeoff among Plant Growth, Senescence and Defense. Yuanyuan Zhang, et al. Int J Mol Sci. 2019 Nov;20(21):5254. PMC6862349, Figure 2

A model for jasmonic acid (JA) biosynthesis, metabolism and signaling pathways. JA-Ile is generated from trienoic fatty acid through the octadecanoid pathways. JA metabolism pathways can convert JA into active or inactive compounds. Coronatine insensitive1 (COI1), a F-box protein, acts as JA receptor, which can bind bioactive JA to trigger the formation of receptor complex COI1-JA-Ile-JAZ, hence to promote the ubiquitination and degradation of jasmonate zim domain (JAZ) proteins, then resulting in the release of downstream transcription factors, such as MYC2, and activation of JA responsive genes. ST2a, 12-OH-JA sulfotransferase; FAD, fatty acid desaturase; PLA, phospholipase A1; 13-LOX, 13-lipoxygenase; 13-HPOT, 13-hydroperoxyoctadecatrienoic acid; AOS, allene oxide synthase; 12,13-EOT, 12,13(S)-epoxyoctadecatrienoic acid; AOC, allene oxide cyclase; OPDA, (9S,13S)-12-oxo-phytodienoic acid; OPR, OPDA reductase. OPC-8:0, 3-oxo-2(cis-2’-pentenyl)-cyclopentane-1-octanoic acid; OPCL, OPC-8:0 CoA ligase; ACX, acyl-CoA oxidase; KAT, 3-ketoacyl-CoA thiolase; MFP, multifunctional protein; JAR1, jasmonate resistant 1; JA-Ile, jasmonoyl-l-isoleucine.

Text mining of the figure suggests these Homo sapiens genes: TSTD1, ZNF346, MED25
